Pathway figure: Characterization of SpnQ from the Spinosyn Biosynthetic Pathway of Saccharopolyspora spinosa: Mechanistic and Evolutionary Implications for C-3 Deoxygenation in Deoxysugar Biosynthesis
Paper: Characterization of SpnQ from the Spinosyn Biosynthetic Pathway of Saccharopolyspora spinosa: Mechanistic and Evolutionary Implications for C-3 Deoxygenation in Deoxysugar Biosynthesis. Lin Hong, et al. J Am Chem Soc. ;128(44):14262-14263. PMC2515268, S1

Caption: As part of our effort to characterize unusual sugar biosynthetic pathways and to collect genes useful for in vivo glycodiversification of secondary metabolites, we investigated the biosynthesis of D-forosamine (1), a key structural component of the spinosyns, which are produced by Saccharopolyspora spinosa and Saccharopolyspora pogona. Spinosad, a mixture of Spinosyn A and D (2, 3, ), is a potent yet environmentally benign insecticide. Structure-activity studies have shown that D-forosamine is essential for the insecticidal properties of the spinosyns. There is also evidence that Spinosad promotes wound healing in humans.
